A biochemical reaction

## Equation
Nitrite + NAD+ + H2O <=> Nitrate + NADH + H+

## Compounds
* H2O (C00001, H2O)
* NAD+ (C00003, C21H28N7O14P2)
* NADH (C00004, C21H29N7O14P2)
* H+ (C00080, H)
* Nitrite (C00088, HNO2)
* Nitrate (C00244, HNO3)

## Substrate-product pairs
* NAD+ / NADH (RC00001)
* Nitrite / Nitrate (RC02812)

## Pathways
* Nitrogen metabolism (map00910)
* Metabolic pathways (map01100)
* Microbial metabolism in diverse environments (map01120)

## Modules
* Assimilatory nitrate reduction, nitrate => ammonia (M00531)

Name of this reaction: nitrite:NAD+ oxidoreductase
KEGG reaction R00794
Also called: NADH:nitrate oxidoreductase

## Enzymes
* and (EC 1.7.1.1)
* and (EC 1.7.1.2)

## Orthologs
* nitrate reductase (NAD(P)H) (NR, K10534): Arabidopsis NIA2, NIA1

## Comment
* NADP+ (ec 1.7.1.2, see R00796)

## Cross-references
* RHEA: 17916
